# Phenindamine Drug Metabolism (SMP0130909, PW132577)

Organism: Homo sapiens
Category: Metabolite Pathway / Metabolic

## Proteins
Solute carrier organic anion transporter family member 1B1 (SLCO1B1, Q9Y6L6)

## Compounds and other labels in the diagram
Liver; Phenindamine

## Summary
Phenindamine is a drug that is not metabolized by the human body as determined by current research and biotransformer analysis. Phenindamine passes through the liver and is then excreted from the body mainly through the kidney.

## References
PMID 29126136, PMID 10358072, PMID 10601278, PMID 10644574